Pathway figure: Cell signalling dysfunction in mTOR signalling pathway leading to syndromic and idiopathic autism
Paper: mTOR signalling pathway - A root cause for idiopathic autism?. Harsha Ganesan, et al. BMB Rep. 2019 Jul;52(7):424-433. PMC6675248, F2
Candidate Homo sapiens genes, from OCR of the figure and alias matching: PTEN, NF1, PDK1, TSC1, TSC2, RHEB, EIF4EBP1

Caption: Cell signalling dysfunction in mTOR signalling pathway leading to syndromic and idiopathic autism. Pictorial illustration of mutations in specific genes FMRP, NF1, PTEN, and TSC1/TSC2 that lead to loss/reduction of function causing syndromic autism of fragile X syndrome, neurofibromatosis type 1, PTEN Hamartoma tumour syndrome, and tuberous sclerosis complex, respectively. mTORC1 stimulation leads to activation of 4EBP which hinders the translation or activation of P70S6K that triggers translation initiation. Truncated protein synthesis by these down regulators during translation leads to hyperactivation, causing autism spectrum disorder or hypoactivation of protein synthesis that leads to idiopathic autism.
